Organism: Homo sapiens

Regulation collected from pathway and interaction resources:
AR (Androgen receptor) regulates transcription of [this gene product] [HTRIdb; PMID 20610535]
hsa-miR-181a-5p targets the mRNA of [this gene product] [miRTarBase; PMID 22971574, 28447759]
hsa-miR-99a targets the mRNA of [this gene product] [miRTarBase; PMID 23731011, 33198772]
hsa-miR-100 targets the mRNA of [this gene product] [miRTarBase; PMID 37240251]

Intercellular roles and location: intracellular

Target: MTMR3
Identifier: Q13615
Protein name: Phosphatidylinositol-3,5-bisphosphate 3-phosphatase MTMR3